A KEGG ortholog group

Functional classification
KEGG Orthology (KO) > Brite Hierarchies > Protein families: genetic information processing > Transcription factors
Transcription factors > Prokaryotic type > Helix-turn-helix > XRE family

The ortholog described above: XRE family transcriptional regulator, thiamine biosynthesis regulator
KEGG ortholog K22206
Symbol: thiR

Cross-references
COG: COG2522 COG1992

References
Hwang S et al. ThiN as a Versatile Domain of Transcriptional Repressors and Catalytic Enzymes of Thiamine Biosynthesis. J Bacteriol 199:e00810-16 (2017) PMID:28115546
